PLEKHG6: pathway-derived functional interactions
Reactome functional interaction network. Organism: Homo sapiens.

PLEKHG6 acts on [activation, catalysis] RHOA.
PLEKHG6 acts on [catalysis] RAC1.